CD4: innate immunity interactions
Curated in InnateDB. Organism: Homo sapiens.

CD4 interacts with IL16 (physical association; IL16 dna). experimental interaction detection, PMID 7910967; anti bait coimmunoprecipitation, PMID 7910967
CD4 interacts with LGALS1 (physical association). pull down, T cell, acute lymphoblastic leukemia cell line, PMID 10490978; affinity chromatography technology, PMID 10490978
CXCR4 interacts with CD4 (physical association). coimmunoprecipitation, T cell, T-lymphoblastic leukemia cell line, PMID 19066282; affinity chromatography technology, PMID 10816381; affinity chromatography technology, PMID 14592831
PIP interacts with CD4 (physical association). solid phase assay, PMID 10820003